Relations of Homo sapiens TUBB8 in Comparative Toxicogenomics Database, through Pathway Commons
Gene-to-gene relations here were derived automatically, often by joining two papers through a shared chemical. They need not mean that one gene acts on the other.

TUBB8 has its expression controlled by FGF2 [PMID 37664457]; INS [PMID 28628672].
TUBB8 is affected by (-)-epigallocatechin 3-gallate [PMID 31195006]; 3-isobutyl-1-methyl-7H-xanthine [PMID 28628672]; benzo[a]pyrene [PMID 26238291, 27901495]; benzo[a]pyrene diol epoxide I [PMID 26238291]; bisphenol A [PMID 28628672, 37567409]; bisphenol F [PMID 28628672]; cadmium atom [PMID 35301059]; caffeine [PMID 31195006]; clozapine [PMID 34122009]; dexamethasone [PMID 28628672]; indometacin [PMID 28628672]; ivermectin [PMID 32959892]; leflunomide [PMID 28988120]; malathion [PMID 37047231]; permethrin [PMID 37047231]; propanal [PMID 26079696]; thapsigargin [PMID 22378314]; tunicamycin [PMID 22378314]; valproic acid [PMID 29154799].